BirA regulon
Reinekea sp. MED297, RegPrecise 3

Biological process: Biotin biosynthesis
Effector: Biotin
Regulator family: BirA
Regulator locus tag: MED297_06733
Regulog: BirA - Oceanospirillales/Alteromonadales
Regulator type: Transcription factor
Regulation mode: repressor
Size: 6 genes in 2 operons
Method: comparative genomics reconstruction; positions are relative to the first gene's start codon

Regulated operons:
- bioB-MED297_08756-bioH-bioC-bioD. Site: ATGTAAAGT-(15)-AATTGACAA at -83 (score 6.8). Genes: bioB (MED297_08751): Biotin synthase (EC 2.8.1.6); MED297_08756: 8-amino-7-oxononanoate synthase (EC 2.3.1.47); bioH (MED297_08761): Biotin synthesis protein BioH; bioC (MED297_08766): Biotin synthesis protein BioC; bioD (MED297_08771): Dethiobiotin synthetase (EC 6.3.3.3).
- COG1040. Site: TTGTCAATT-(15)-ACTTTACAT at -231 (score 6.8). Genes: COG1040 (MED297_08746): Competence protein F homolog, phosphoribosyltransferase domain.
